Text mining of the figure suggests these Homo sapiens genes: IKBKG, IK, IKBKB, CHUK

Caption: In naïve cells (left panel), stimulation of the TCR causes the IKK mediated phosphorylation of IκBα which is subsequently ubiquitinated and degraded. This allows the phosphorylation of p65 at Ser536 and translocation into the nucleus. Once in the nucleus, p65 is phosphorylated at Ser276 and Ser311 and acetylated at Lys310. In anergic cells (right panel), degradation of IκB, phosphorylation at Ser536 and Ser276, and nuclear translocation occur normally. By contrast, p65 is not phosphorylated at Ser311 nor acetylated at Lys310 in anergic T cells.
Paper: Anergic CD8+ T Lymphocytes Have Impaired NF-κB Activation with Defects in p65 Phosphorylation and Acetylation. Paúl E. Clavijo, et al. J Immunol. ;188(3):1213-1221. PMC3262885, F7
Pathway figure: Anergic CD8+ T Lymphocytes Have Impaired NFKB Activation with Defects in p65 Phosphorylation and Acetylation
